BMT6 (SGD:S000004053)
Organism: Saccharomyces cerevisiae S288C
Type: Gene Ontology causal activity model

Annotated activities:
- BMT6 has S-adenosylmethionine-dependent methyltransferase activity [PMID 19351663]
- BMT6 acts in rRNA base methylation [PMID 24335083]
- BMT6 has rRNA (uridine-N3-)-methyltransferase activity [PMID 24335083]
Other statements:
- BMT6 (located in cytoplasm) [PMID 24335083]